Mutant SPOP promotes genomic rearrangements within chromosomes
SPOP the mutation. Leah Rider, et al. eLife. 2015;4:e11760. PMC4621741, Figure 1

(A) SPOP mutation is an early event in a subtype of prostate cancer associated with a high genomic rearrangement frequency. The MAP3K7 and CHD1 proteins are also lost when SPOP mutations occur, and are each independently associated with high rearrangement frequencies. Based on a clonality model SPOP mutation preceeds MAP3K7 loss, which preceeds CHD1 loss. The frequency of loss for MAP3K7 (≅30%) is higher than that for CHD1 (≅15%) which is higher than the frequency with which SPOP mutation occurs (≅10%). (B) SPOP is an enzyme that enables homology-directed DNA repair (HDR) of double strand breaks. The substrate protein that is specifically involved in modulating repair is unknown. Mutant SPOP fails to promote HDR, and so the less stringent and more error prone non-homologous end joining (NHEJ) pathway becomes the favored repair pathway. This results in a high degree of intrachromosomal breaks and hence more genomic rearrangements.

Candidate Homo sapiens genes, from OCR of the figure and alias matching: MAP3K7, SPOP, CHD1
